Organism: Homo sapiens

Regulation collected from pathway and interaction resources:
- LCK (Tyrosine-protein kinase Lck) activates [this gene product] [HPRD, PhosphoPoint, PhosphoSite, SIGNOR, SPIKE, Wang, iPTMnet; PMID 12359715]
- SYK (Tyrosine-protein kinase SYK) activates [this gene product] [HPRD, PhosphoPoint, PhosphoSite, SIGNOR, SPIKE, Wang, iPTMnet; PMID 12359715]
- ZAP70 (Tyrosine-protein kinase ZAP-70) activates [this gene product] [HPRD, PhosphoPoint, SPIKE, Wang; PMID 12359715]
- FOXP3 (Forkhead box protein P3) regulates transcription of [this gene product] [HTRIdb; PMID 20554955]
- Phosphorylation at Tyr193 by SYK [PhosphoSite, SIGNOR; PMID 12359715]; LCK [PhosphoSite, SIGNOR; PMID 12359715]
- Phosphorylation at Tyr268 by SYK [PhosphoSite, SIGNOR; PMID 12359715]; LCK [PhosphoSite, SIGNOR; PMID 12359715]
- Phosphorylation at Tyr294 by SYK [PhosphoSite, SIGNOR; PMID 12359715]; LCK [PhosphoSite, SIGNOR; PMID 12359715]
- Phosphorylation at Tyr373 by SYK [PhosphoSite, SIGNOR; PMID 12359715]; LCK [PhosphoSite, SIGNOR; PMID 12359715]
- Binding partners, no direction known: GRAP2 [HPRD, NetPath, SPIKE, Wang; PMID 12359715]; GRB2 [HPRD, NetPath, SPIKE, Wang; PMID 12359715]; GRB7 [HuRI, IntAct; PMID 25416956, 31515488]; PIK3R1 [NetPath, Wang; PMID 12359715]; PIK3R2 [NetPath, Wang; PMID 12359715]

Intercellular roles and location: intracellular, plasma membrane, plasma membrane transmembrane, transmembrane, transmembrane predicted
NetPath pathways: T Cell Receptor (TCR)

Target: LAX1
Identifier: Q8IWV1
Protein name: Lymphocyte transmembrane adapter 1